Curated chemical-gene interactions, Comparative Toxicogenomics Database (part 12 of 16)
Organism: Mus musculus

- Rosiglitazone inhibits the reaction [the compound deficiency results in decreased expression of SIRT1 protein] (PMID 21113404)
- SB 203580 inhibits the reaction [icariin promotes the reaction [[the compound deficiency co-treated with Glucose deficiency] results in increased expression of SIRT1 mRNA]] (PMID 19303870)
- SB 203580 inhibits the reaction [icariin promotes the reaction [[the compound deficiency co-treated with Glucose deficiency] results in increased expression of SIRT1 protein]] (PMID 19303870)
- SIRT1 promotes the reaction [SNHG12 mRNA inhibits the reaction [[the compound deficiency co-treated with the compound] results in increased expression of SQSTM1 protein]] (PMID 35307376)
- sirtinol inhibits the reaction [genipin inhibits the reaction [[Blood Glucose deficiency co-treated with the compound deficiency] results in decreased expression of SIRT1 protein]] (PMID 28477916)
- SNHG12 mRNA inhibits the reaction [[the compound deficiency co-treated with the compound] results in decreased expression of SIRT1 protein] (PMID 35307376)
- SNHG12 mRNA promotes the reaction [Octreotide inhibits the reaction [[[the compound deficiency co-treated with Blood Glucose deficiency] co-treated with [the compound co-treated with Blood Glucose]] results in decreased expression of SIRT1 mRNA]] (PMID 35307376)
- [the compound deficiency co-treated with Glucose deficiency] results in increased expression of SIRT7 mRNA (PMID 28675767)
- [the compound deficiency co-treated with Glucose deficiency] results in increased expression of SIRT7 protein (PMID 28675767)
- SIRT7 protein inhibits the reaction [[the compound deficiency co-treated with Glucose deficiency] results in increased expression of TRP53 protein] (PMID 28675767)
- SIRT7 protein inhibits the reaction [[the compound deficiency co-treated with Glucose deficiency] results in increased expression of TRP53 protein modified form] (PMID 28675767)
- [sulforaphane affects the susceptibility to the compound] which affects the expression of SKIV2L2 mRNA (PMID 30529165)
- the compound inhibits the reaction [the compound deficiency results in increased expression of SLC16A1 mRNA] (PMID 22629407)
- the compound inhibits the reaction [the compound deficiency results in increased expression of SLC16A10 mRNA] (PMID 22629407)
- [sulforaphane affects the susceptibility to the compound] which affects the expression of SLC25A51 mRNA (PMID 30529165)
- [sulforaphane affects the susceptibility to the compound] which affects the expression of SLC27A4 mRNA (PMID 30529165)
- [4-nitrobenzylthioinosine results in decreased activity of SLC29A1 protein] inhibits the reaction [the compound deficiency results in increased abundance of Adenosine] (PMID 23437309)
- Dipyridamole promotes the reaction [[SLC29A1 co-treated with the compound deficiency] affects the abundance of Adenosine] (PMID 21872611)
- [SLC29A1 co-treated with the compound deficiency] affects the abundance of Adenosine (PMID 21872611)
- [the compound deficiency results in increased expression of SLC31A1 protein] which results in increased uptake of Copper (PMID 19351718)
- [sulforaphane affects the susceptibility to the compound] which affects the expression of SLC37A3 mRNA (PMID 30529165)
- the compound inhibits the reaction [the compound deficiency results in increased expression of SLC6A9 mRNA] (PMID 22629407)
- 2-(1,3-benzodioxol-5-yl)-N-(5-methyl-4-(1-(2-methylbenzoyl)-2,3-dihydroindol-5-yl)-1,3-thiazol-2-yl)acetamide inhibits the reaction [wedelolactone inhibits the reaction [the compound results in increased expression of SLC7A11 protein]] (PMID 39110510)
- wedelolactone inhibits the reaction [the compound results in decreased expression of SLC7A11 protein] (PMID 39110510)
- Rosiglitazone inhibits the reaction [the compound deficiency results in increased phosphorylation of SMAD2 protein] (PMID 21531777)
- the compound inhibits the reaction [the compound deficiency results in increased expression of SMAP1 mRNA] (PMID 22629407)
- [the compound deficiency co-treated with Glucose deficiency] results in increased expression of SMARCA4 mRNA (PMID 29457851)
- [the compound deficiency co-treated with Glucose deficiency] results in increased expression of SMARCA4 protein (PMID 29457851)
- cyclopamine inhibits the reaction [[the compound deficiency co-treated with Glucose deficiency] results in increased expression of SMO protein] (PMID 27481074)
- [the compound deficiency co-treated with Glucose deficiency] results in increased expression of SMO protein (PMID 27481074)
- [sulforaphane affects the susceptibility to the compound] which affects the expression of SNAPC3 mRNA (PMID 30529165)
- [sulforaphane affects the susceptibility to the compound] which affects the expression of SNAPIN mRNA (PMID 30529165)
- [sulforaphane affects the susceptibility to the compound] which affects the expression of SND1 mRNA (PMID 30529165)
- Octreotide inhibits the reaction [[[the compound deficiency co-treated with Blood Glucose deficiency] co-treated with [the compound co-treated with Blood Glucose]] results in decreased expression of SNHG12 mRNA] (PMID 35307376)
- [[the compound deficiency co-treated with Blood Glucose deficiency] co-treated with [the compound co-treated with Blood Glucose]] results in decreased expression of SNHG12 mRNA (PMID 35307376)
- SNHG12 mRNA inhibits the reaction [[the compound deficiency co-treated with the compound] results in decreased expression of YAP1 protein] (PMID 35307376)
- SNHG12 mRNA inhibits the reaction [[the compound deficiency co-treated with the compound] results in increased expression of SQSTM1 protein] (PMID 35307376)
- SNHG12 mRNA promotes the reaction [Octreotide inhibits the reaction [[[the compound deficiency co-treated with Blood Glucose deficiency] co-treated with [the compound co-treated with Blood Glucose]] results in decreased expression of SQSTM1 mRNA]] (PMID 35307376)
- SNHG12 mRNA promotes the reaction [Octreotide inhibits the reaction [[[the compound deficiency co-treated with Blood Glucose deficiency] co-treated with [the compound co-treated with Blood Glucose]] results in decreased expression of TAF15 mRNA]] (PMID 35307376)
- SNHG12 mRNA promotes the reaction [Octreotide inhibits the reaction [[[the compound deficiency co-treated with Blood Glucose deficiency] co-treated with [the compound co-treated with Blood Glucose]] results in decreased expression of YAP1 mRNA]] (PMID 35307376)
- YAP1 promotes the reaction [SNHG12 mRNA inhibits the reaction [[the compound deficiency co-treated with the compound] results in increased expression of SQSTM1 protein]] (PMID 35307376)
- [the compound deficiency co-treated with Blood Glucose deficiency] results in increased expression of SOCS3 mRNA (PMID 19640911)
- Emodin inhibits the reaction [the compound deficiency results in decreased activity of SOD1 protein] (PMID 21382473)
- Emodin inhibits the reaction [the compound deficiency results in decreased expression of SOD1 mRNA] (PMID 21382473)
- gingerol inhibits the reaction [the compound deficiency results in decreased activity of SOD1 protein] (PMID 21382473)
- gingerol inhibits the reaction [the compound deficiency results in decreased expression of SOD1 mRNA] (PMID 21382473)
- manganese(III)-tetrakis(4-benzoic acid)porphyrin inhibits the reaction [the compound deficiency results in decreased activity of SOD1 protein] (PMID 21382473)
- manganese(III)-tetrakis(4-benzoic acid)porphyrin inhibits the reaction [the compound deficiency results in decreased expression of SOD1 mRNA] (PMID 21382473)
- SRT1720 inhibits the reaction [the compound results in decreased expression of SOD1 protein] (PMID 35848756)
- Acetylcysteine promotes the reaction [the compound results in increased expression of SOD2 mRNA] (PMID 17010595)
- Acetylcysteine promotes the reaction [the compound results in increased expression of SOD2 protein] (PMID 17010595)
- Emodin inhibits the reaction [the compound deficiency results in decreased activity of SOD2 protein] (PMID 21382473)
- Emodin inhibits the reaction [the compound deficiency results in decreased expression of SOD2 mRNA] (PMID 21382473)
- gingerol inhibits the reaction [the compound deficiency results in decreased activity of SOD2 protein] (PMID 21382473)
- gingerol inhibits the reaction [the compound deficiency results in decreased expression of SOD2 mRNA] (PMID 21382473)
- manganese(III)-tetrakis(4-benzoic acid)porphyrin inhibits the reaction [the compound deficiency results in decreased activity of SOD2 protein] (PMID 21382473)
- manganese(III)-tetrakis(4-benzoic acid)porphyrin inhibits the reaction [the compound deficiency results in decreased expression of SOD2 mRNA] (PMID 21382473)
- the compound affects the reaction [SOD2 gene mutant form affects the susceptibility to Paraquat] (PMID 11156968)
- the compound affects the reaction [SOD2 gene mutant form results in increased susceptibility to the compound] (PMID 11156968)
- [[the compound deficiency co-treated with Glucose deficiency] co-treated with the compound] results in decreased expression of SOD2 protein (PMID 21940958)
- SOD2 gene mutant form results in increased susceptibility to the compound (PMID 11156968)
- SRT1720 inhibits the reaction [the compound results in decreased expression of SOD2 mRNA] (PMID 35848756)
- SRT1720 inhibits the reaction [the compound results in decreased expression of SOD2 protein] (PMID 35848756)
- sulforaphane inhibits the reaction [the compound deficiency results in decreased expression of SOD2 mRNA] (PMID 30096613)
- sulforaphane inhibits the reaction [the compound deficiency results in decreased expression of SOD2 protein] (PMID 30096613)
- TNFRSF1A protein affects the reaction [the compound results in increased expression of SOD2 mRNA] (PMID 10781441)
- the compound inhibits the reaction [the compound deficiency results in increased expression of SP4 mRNA] (PMID 22629407)
- SPHK2 results in increased susceptibility to the compound deficiency (PMID 23043544)
- the compound inhibits the reaction [the compound deficiency results in increased expression of SPIRE1 mRNA] (PMID 22629407)
- the compound inhibits the reaction [the compound deficiency results in increased expression of SPOP mRNA] (PMID 22629407)
- [the compound deficiency co-treated with Blood Glucose deficiency] results in increased expression of SPP1 mRNA (PMID 19640911)
- the compound inhibits the reaction [the compound deficiency results in increased expression of SPTA1 mRNA] (PMID 22629407)
- [Blood Glucose deficiency co-treated with the compound deficiency] results in increased expression of SQSTM1 protein (PMID 28477916)
- epigallocatechin gallate inhibits the reaction [[the compound deficiency co-treated with Blood Glucose deficiency] results in decreased expression of SQSTM1 protein] (PMID 34740634)
- genipin inhibits the reaction [[Blood Glucose deficiency co-treated with the compound deficiency] results in increased expression of SQSTM1 protein] (PMID 28477916)
- Octreotide inhibits the reaction [[[the compound deficiency co-treated with Blood Glucose deficiency] co-treated with [the compound co-treated with Blood Glucose]] results in decreased expression of SQSTM1 protein] (PMID 35307376)
- [[the compound deficiency co-treated with Blood Glucose deficiency] co-treated with [the compound co-treated with Blood Glucose]] results in decreased expression of SQSTM1 protein (PMID 35307376)
- [the compound deficiency co-treated with Blood Glucose deficiency] results in decreased expression of SQSTM1 protein (PMID 34740634)
- [the compound deficiency co-treated with the compound] results in increased expression of SQSTM1 protein (PMID 35307376)
- [sulforaphane affects the susceptibility to the compound] which affects the expression of SRGN mRNA (PMID 30529165)
- [sulforaphane affects the susceptibility to the compound] which affects the expression of STAB1 mRNA (PMID 30529165)
- cyclo(Trp-Asp-Pro-Val-Leu) inhibits the reaction [the compound results in increased phosphorylation of STAT3 protein] (PMID 25203536)
- [[the compound deficiency co-treated with Glucose deficiency] co-treated with the compound] results in decreased phosphorylation of STAT3 protein (PMID 21940958)
- [sulforaphane affects the susceptibility to the compound] which affects the expression of STX12 mRNA (PMID 30529165)
- [the compound deficiency co-treated with the compound] results in decreased expression of SULF2 mRNA (PMID 25922074)
- SULT1E1 protein promotes the reaction [[the compound deficiency co-treated with the compound] results in decreased expression of SULF2 mRNA] (PMID 25922074)
- N-Acetylcysteinamide inhibits the reaction [[the compound deficiency co-treated with the compound] results in increased expression of SULT1E1 mRNA] (PMID 25922074)
- [the compound deficiency co-treated with the compound] results in increased expression of SULT1E1 mRNA (PMID 25922074)
- [the compound deficiency co-treated with the compound] results in increased expression of SULT1E1 protein (PMID 25922074)
- [[the compound deficiency co-treated with the compound] results in increased expression of SULT1E1 protein] which results in increased abundance of estrone sulfate (PMID 25922074)
- SULT1E1 protein results in decreased susceptibility to [the compound deficiency co-treated with the compound] (PMID 25922074)
- [sulforaphane affects the susceptibility to the compound] which affects the expression of SUPT20 mRNA (PMID 30529165)
- [sulforaphane affects the susceptibility to the compound] which affects the expression of SYNGR2 mRNA (PMID 30529165)
- the compound inhibits the reaction [the compound deficiency results in decreased expression of SYS1 mRNA] (PMID 22629407)
- the compound inhibits the reaction [the compound deficiency results in increased expression of TAB3 mRNA] (PMID 22629407)
- TACR1 protein results in increased susceptibility to the compound (PMID 11463606)
- Octreotide inhibits the reaction [[[the compound deficiency co-treated with Blood Glucose deficiency] co-treated with [the compound co-treated with Blood Glucose]] results in decreased expression of TAF15 mRNA] (PMID 35307376)
- [[the compound deficiency co-treated with Blood Glucose deficiency] co-treated with [the compound co-treated with Blood Glucose]] results in decreased expression of TAF15 mRNA (PMID 35307376)
- the compound inhibits the reaction [the compound deficiency results in increased expression of TAX1BP1 mRNA] (PMID 22629407)
- TAZ results in increased metabolism of the compound (PMID 34401974)
- the compound inhibits the reaction [the compound deficiency results in increased expression of TBCEL mRNA] (PMID 22629407)
- [sulforaphane affects the susceptibility to the compound] which affects the expression of TBL3 mRNA (PMID 30529165)
- the compound inhibits the reaction [the compound deficiency results in increased expression of TCEAL8 mRNA] (PMID 22629407)
- the compound promotes the reaction [the compound deficiency results in decreased expression of TCF4 mRNA] (PMID 22629407)
- the compound inhibits the reaction [the compound deficiency results in increased expression of TES3-PS mRNA] (PMID 22629407)
- [Blood Glucose deficiency co-treated with the compound deficiency] results in decreased expression of TFAM protein (PMID 28477916)
- genipin inhibits the reaction [[Blood Glucose deficiency co-treated with the compound deficiency] results in decreased expression of TFAM protein] (PMID 28477916)
- the compound inhibits the reaction [the compound deficiency results in increased expression of TFDP2 mRNA] (PMID 22629407)
- 2-(1,3-benzodioxol-5-yl)-N-(5-methyl-4-(1-(2-methylbenzoyl)-2,3-dihydroindol-5-yl)-1,3-thiazol-2-yl)acetamide inhibits the reaction [wedelolactone inhibits the reaction [the compound results in decreased expression of TFRC protein]] (PMID 39110510)
- wedelolactone inhibits the reaction [the compound results in increased expression of TFRC protein] (PMID 39110510)
- [Blood Glucose deficiency co-treated with the compound deficiency] results in increased expression of TGFB1 protein (PMID 29560022)
- HU 308 promotes the reaction [[Blood Glucose deficiency co-treated with the compound deficiency] results in increased expression of TGFB1 protein] (PMID 29560022)
- iodopravadoline inhibits the reaction [peoniflorin promotes the reaction [[Blood Glucose deficiency co-treated with the compound deficiency] results in increased expression of TGFB1 protein]] (PMID 29560022)
- peoniflorin promotes the reaction [[Blood Glucose deficiency co-treated with the compound deficiency] results in increased expression of TGFB1 protein] (PMID 29560022)
- Rosiglitazone inhibits the reaction [the compound deficiency results in increased expression of TGFB1 mRNA] (PMID 21531777)
- Rosiglitazone inhibits the reaction [the compound deficiency results in increased expression of TGFB1 protein] (PMID 21531777)
- Rosiglitazone inhibits the reaction [the compound deficiency results in increased expression of TGFB2 mRNA] (PMID 21531777)
- Rosiglitazone inhibits the reaction [the compound deficiency results in increased expression of TGFB3 mRNA] (PMID 21531777)
- Simvastatin inhibits the reaction [the compound deficiency results in increased expression of TGFBR2 mRNA] (PMID 16373842)
- ML 7 inhibits the reaction [the compound deficiency affects the localization of TJP1 protein] (PMID 20164382)
- [the compound deficiency co-treated with Blood Glucose deficiency] results in decreased expression of TJP1 mRNA (PMID 31816286)
- [the compound deficiency co-treated with Blood Glucose deficiency] results in decreased expression of TJP1 protein (PMID 31816286)
- [the compound deficiency co-treated with Blood Glucose deficiency] results in increased degradation of TJP1 protein (PMID 23876515)
- zafirlukast inhibits the reaction [[the compound deficiency co-treated with Blood Glucose deficiency] results in decreased expression of TJP1 mRNA] (PMID 31816286)
- zafirlukast inhibits the reaction [[the compound deficiency co-treated with Blood Glucose deficiency] results in decreased expression of TJP1 protein] (PMID 31816286)
- [the compound deficiency co-treated with Blood Glucose deficiency] results in increased expression of TM4SF1 mRNA (PMID 19640911)
- the compound inhibits the reaction [the compound deficiency results in increased expression of TMCC2 mRNA] (PMID 22629407)
- [sulforaphane affects the susceptibility to the compound] which affects the expression of TMEM160 mRNA (PMID 30529165)
- [sulforaphane affects the susceptibility to the compound] which affects the expression of TMEM9B mRNA (PMID 30529165)
- 2-(1,3-benzodioxol-5-yl)-N-(5-methyl-4-(1-(2-methylbenzoyl)-2,3-dihydroindol-5-yl)-1,3-thiazol-2-yl)acetamide inhibits the reaction [wedelolactone inhibits the reaction [the compound results in increased secretion of TNF protein]] (PMID 39110510)
- Acarbose inhibits the reaction [the compound deficiency results in increased expression of TNF mRNA] (PMID 20703014)
- Acetylcysteine inhibits the reaction [the compound deficiency results in increased expression of TNF mRNA] (PMID 10878378)
- atractylenolide III inhibits the reaction [[the compound deficiency co-treated with Glucose deficiency] results in increased expression of TNF protein] (PMID 39326406)
- [Blood Glucose deficiency co-treated with the compound deficiency] results in increased expression of TNF protein (PMID 29560022, 31283913)
- Edaravone inhibits the reaction [[the compound deficiency co-treated with Glucose deficiency] results in increased expression of TNF protein] (PMID 39326406)
- HU 308 inhibits the reaction [[Blood Glucose deficiency co-treated with the compound deficiency] results in increased expression of TNF protein] (PMID 29560022)
- iodopravadoline inhibits the reaction [peoniflorin inhibits the reaction [[Blood Glucose deficiency co-treated with the compound deficiency] results in increased expression of TNF protein]] (PMID 29560022)
- N-(N-(3,5-difluorophenacetyl)alanyl)phenylglycine tert-butyl ester inhibits the reaction [the compound deficiency results in increased expression of TNF protein] (PMID 24223152)
- N-(oxo-5,6-dihydrophenanthridin-2-yl)-N,N-dimethylacetamide hydrochloride inhibits the reaction [[the compound deficiency co-treated with Blood Glucose deficiency] results in increased expression of TNF mRNA] (PMID 16865091)
- N-(oxo-5,6-dihydrophenanthridin-2-yl)-N,N-dimethylacetamide hydrochloride inhibits the reaction [[the compound deficiency co-treated with Blood Glucose deficiency] results in increased expression of TNF protein] (PMID 16865091)
- Octreotide inhibits the reaction [[[the compound deficiency co-treated with Blood Glucose deficiency] co-treated with [the compound co-treated with Blood Glucose]] results in increased secretion of TNF protein] (PMID 35307376)
- [[the compound deficiency co-treated with Blood Glucose deficiency] co-treated with [the compound co-treated with Blood Glucose]] results in increased secretion of TNF protein (PMID 35307376)
- [the compound deficiency co-treated with Blood Glucose deficiency] results in increased expression of TNF mRNA (PMID 16865091)
- [the compound deficiency co-treated with Blood Glucose deficiency] results in increased expression of TNF protein (PMID 16865091)
- [the compound deficiency co-treated with Blood Glucose deficiency] results in increased secretion of TNF protein (PMID 35258167)
- [the compound deficiency co-treated with Glucose deficiency] results in increased expression of TNF protein (PMID 39326406)
- peoniflorin inhibits the reaction [[Blood Glucose deficiency co-treated with the compound deficiency] results in increased expression of TNF protein] (PMID 29560022)
- pyrrolidine dithiocarbamic acid inhibits the reaction [the compound deficiency results in increased expression of TNF mRNA] (PMID 10878378)
- Rotenone inhibits the reaction [the compound deficiency results in increased expression of TNF mRNA] (PMID 10878378)
- sodium bisulfide inhibits the reaction [[Blood Glucose deficiency co-treated with the compound deficiency] results in increased expression of TNF protein] (PMID 31283913)
- sorbinil inhibits the reaction [the compound deficiency results in increased expression of TNF protein] (PMID 30682331)
- TNF protein results in decreased susceptibility to the compound (PMID 10781441)
- Valsartan inhibits the reaction [the compound deficiency results in increased expression of TNF mRNA] (PMID 18436887)
- wedelolactone inhibits the reaction [the compound results in increased secretion of TNF protein] (PMID 39110510)
- [the compound deficiency co-treated with Blood Glucose deficiency] results in increased expression of TNFRSF12A mRNA (PMID 19640911)
- TNFRSF1A protein affects the susceptibility to the compound (PMID 10781441)
- [sulforaphane affects the susceptibility to the compound] which affects the expression of TPM4 mRNA (PMID 30529165)
- N-(N-(3,5-difluorophenacetyl)alanyl)phenylglycine tert-butyl ester inhibits the reaction [the compound deficiency results in increased expression of TRAF6 protein] (PMID 24223152)
- the compound inhibits the reaction [the compound deficiency results in increased expression of TRIM23 mRNA] (PMID 22629407)
- the compound inhibits the reaction [the compound deficiency results in increased expression of TRIP12 mRNA] (PMID 22629407)
- [sulforaphane affects the susceptibility to the compound] which affects the expression of TRMT13 mRNA (PMID 30529165)
- [the compound deficiency co-treated with Glucose deficiency] results in increased expression of TRP53 protein (PMID 28675767)
- [the compound deficiency co-treated with Glucose deficiency] results in increased expression of TRP53 protein modified form (PMID 28675767)
- fasudil inhibits the reaction [the compound deficiency results in increased expression of TRPC1 protein] (PMID 30831131)
- Y 27632 inhibits the reaction [the compound deficiency results in increased expression of TRPC1 protein] (PMID 30831131)
- fasudil inhibits the reaction [the compound deficiency results in increased expression of TRPC6 protein] (PMID 30831131)
- Y 27632 inhibits the reaction [the compound deficiency results in increased expression of TRPC6 protein] (PMID 30831131)
- the compound inhibits the reaction [the compound deficiency results in decreased expression of TSEN15 mRNA] (PMID 22629407)
- the compound inhibits the reaction [the compound deficiency results in increased expression of TSPYL1 mRNA] (PMID 22629407)
- [the compound deficiency co-treated with Blood Glucose deficiency] results in increased expression of TTN mRNA (PMID 19640911)
- the compound inhibits the reaction [the compound deficiency results in increased expression of TUT7 mRNA] (PMID 22629407)
- [sulforaphane affects the susceptibility to the compound] which affects the expression of UBE2D3 mRNA (PMID 30529165)
- the compound inhibits the reaction [the compound deficiency results in increased expression of UBE2E3 mRNA] (PMID 22629407)
- Valsartan promotes the reaction [the compound deficiency results in increased expression of UBE2V2 mRNA] (PMID 16769992)
- the compound promotes the reaction [the compound deficiency results in decreased expression of UBFD1 mRNA] (PMID 22629407)
- [sulforaphane affects the susceptibility to the compound] which affects the expression of UBXN2A mRNA (PMID 30529165)
- [4-(3-(2-propyl-3-hydroxy-4-acetyl)phenoxy)propyloxyphenoxy acetic acid co-treated with the compound deficiency] results in increased expression of UCP2 protein (PMID 21113404)
- 4-(3-(2-propyl-3-hydroxy-4-acetyl)phenoxy)propyloxyphenoxy acetic acid inhibits the reaction [the compound deficiency results in decreased expression of UCP2 mRNA] (PMID 21113404)
- the compound inhibits the reaction [the compound deficiency results in increased expression of UCP2 mRNA] (PMID 22629407)
- [Resveratrol co-treated with the compound deficiency] results in increased expression of UCP2 protein (PMID 21113404)
- Rosiglitazone inhibits the reaction [the compound deficiency results in decreased expression of UCP2 mRNA] (PMID 21113404)
- SB 203580 inhibits the reaction [the compound deficiency results in increased expression of UCP3 protein] (PMID 18579531)
- UCP3 protein inhibits the reaction [the compound deficiency results in increased abundance of Reactive the compound Species] (PMID 18579531)
- [sulforaphane affects the susceptibility to the compound] which affects the expression of USP12 mRNA (PMID 30529165)
- the compound inhibits the reaction [the compound deficiency results in increased expression of USP15 mRNA] (PMID 22629407)
- the compound inhibits the reaction [the compound deficiency results in increased expression of USP25 mRNA] (PMID 22629407)
- the compound inhibits the reaction [the compound deficiency results in increased expression of USP40 mRNA] (PMID 22629407)
- the compound inhibits the reaction [the compound deficiency results in increased expression of USP45 mRNA] (PMID 22629407)
- [sulforaphane affects the susceptibility to the compound] which affects the expression of USP5 mRNA (PMID 30529165)
- [the compound deficiency co-treated with Blood Glucose deficiency] results in increased expression of VCAM1 protein (PMID 29651748)
- sulforaphane inhibits the reaction [the compound deficiency results in increased expression of VCAM1 protein] (PMID 30096613)
- [baysilon results in increased abundance of the compound] which results in increased expression of VCAN mRNA (PMID 29156398)
- [the compound deficiency co-treated with Glucose deficiency] results in increased expression of VDAC1 protein (PMID 25488258)
- Resveratrol inhibits the reaction [[the compound deficiency co-treated with Glucose deficiency] results in increased expression of VDAC1 protein] (PMID 25488258)
- sulforaphane promotes the reaction [the compound results in increased expression of VDAC1 protein] (PMID 30529165)
- VDAC1 protein results in increased susceptibility to [the compound deficiency co-treated with Glucose deficiency] (PMID 25488258)
- cyclo(Trp-Asp-Pro-Val-Leu) inhibits the reaction [the compound results in increased expression of VEGFA protein] (PMID 25203536)
- Losartan inhibits the reaction [the compound deficiency results in increased expression of VEGFA protein] (PMID 25511041)
- [the compound deficiency co-treated with Glucose deficiency] results in increased expression of VEGFA protein (PMID 19228841)
- phosphomannopentaose sulfate affects the reaction [the compound affects the expression of VEGFA mRNA] (PMID 22956610)
- phosphomannopentaose sulfate affects the reaction [the compound affects the expression of VEGFA protein] (PMID 22956610)
- sorbinil inhibits the reaction [the compound deficiency results in increased expression of VEGFA protein] (PMID 30682331)
- [sulforaphane affects the susceptibility to the compound] which affects the expression of WASF2 mRNA (PMID 30529165)
- the compound inhibits the reaction [the compound deficiency results in increased expression of WDR26 mRNA] (PMID 22629407)
- [sulforaphane affects the susceptibility to the compound] which affects the expression of WDR3 mRNA (PMID 30529165)
- [sulforaphane affects the susceptibility to the compound] which affects the expression of WDR75 mRNA (PMID 30529165)
- [the compound deficiency co-treated with Blood Glucose deficiency] results in decreased expression of WWP2 protein (PMID 35258167)
- Octreotide inhibits the reaction [[[the compound deficiency co-treated with Blood Glucose deficiency] co-treated with [the compound co-treated with Blood Glucose]] results in decreased expression of YAP1 mRNA] (PMID 35307376)
- [[the compound deficiency co-treated with Blood Glucose deficiency] co-treated with [the compound co-treated with Blood Glucose]] results in decreased expression of YAP1 mRNA (PMID 35307376)

Compound: Oxygen (MeSH D010100)
